heme a biosynthesis

Organism: Homo sapiens
Source: HumanCyc (gene list; steps from MetaCyc)

Identifier: PWY-7856
Pathway class: Heme Biosynthesis
Linked pathways: protoheme -> heme b biosynthesis II (oxygen-independent) -> heme biosynthesis from uroporphyrinogen-III I
Expected taxonomic range: Eukaryota; Bacteria; Archaea
Key reactions: heme a synthase; heme a synthase

Reactions in order:
1. protoheme + (2E,6E)-farnesyl diphosphate + H2O => ferroheme o + diphosphate (EC 2.5.1.141; HEMEOSYN-RXN)
   enzyme: heme o synthase, encoded by COX10; located in membrane, mitochondrion
2. ferroheme o + H2O + an oxidized electron carrier => ferroheme i + a reduced two electron carrier (RXN-18428)
   enzyme: heme a synthase, encoded by COX15; located in mitochondrial inner membrane
3. ferroheme i + H2O + an oxidized electron carrier => hydroxyferroheme i + a reduced two electron carrier (RXN-18430)
   enzyme: heme a synthase, encoded by COX15; located in mitochondrial inner membrane
4. hydroxyferroheme i => ferroheme a + H2O (RXN-18431; spontaneous)
   enzyme: Heme A synthase COX15, encoded by COX15; located in mitochondrial inner membrane

Genes (2): COX10, COX15
